# Vancomycin resistance, D-Ala-D-Lac type
KEGG module M00651
Class: Signature modules > Gene set > Drug resistance

Required orthologs, block by block
1. [two-component system, OmpR family, sensor histidine kinase VanS (vanSB, vanS, K18345), then two-component system, OmpR family, response regulator VanR (vanRB, vanR, K18344), then zinc D-Ala-D-Ala carboxypeptidase (vanY, K07260), then vancomycin resistance protein VanW (vanW, K18346)] or [two-component system, OmpR family, sensor histidine kinase VanS (vanSAc, K18351), then two-component system, OmpR family, response regulator VanR (vanRAc, K18352), then vancomycin resistance protein VanK (vanK, K18354), then vancomycin resistance protein VanJ (vanJ, K18353)]
2. D-specific alpha-keto acid dehydrogenase (vanH, K18347), then D-alanine---(R)-lactate ligase (vanB, vanA, K15739), then zinc D-Ala-D-Ala dipeptidase (vanX, K08641) Genes: E. coli ddpX.

Logical definition
(K18345 K18344 K07260 K18346),(K18351 K18352 K18354 K18353) (K18347 K15739 K08641)

Organisms with the complete set
- 9 genomes: Bacteria 9
- Including Paenibacillus sonchi, Enterococcus faecalis V583, Enterococcus faecium Aus0004, Enterococcus faecium Aus0085, Streptomyces coelicolor, Streptomyces roseirectus

Pathways
- Vancomycin resistance (map01502)
- Two-component system (map02020)

References
- Chancey ST et al. Acquired inducible antimicrobial resistance in Gram-positive bacteria. Future Microbiol 7:959-78 (2012) doi:10.2217/fmb.12.63
- Evers S and Courvalin P. Regulation of VanB-type vancomycin resistance gene expression by the VanS(B)-VanR (B) two-component regulatory system in Enterococcus faecalis V583. J Bacteriol 178:1302-9 (1996) PMID:8631706
- Hong HJ et al. Characterization of an inducible vancomycin resistance system in Streptomyces coelicolor reveals a novel gene (vanK) required for drug resistance. Mol Microbiol 52:1107-21 (2004) doi:10.1111/j.1365-2958.2004.04032.x
